Pathway figure: Effect of oral foreign plasmid pcDNA3 on complement activation classical pathway
Paper: Molecular mechanism of immune response induced by foreign plasmid DNA after oral administration in mice. Jian-Wen Liu, et al. World J Gastroenterol. 2007 Jul 28;13(28):3847-3854. PMC4611218, Figure 3
Candidate Homo sapiens genes, from OCR of the figure and alias matching: SET, MASP1, C3, C5, C6, RAN, C9

Caption: Effect of oral foreign plasmid pcDNA3 on complement activation classical pathway. The details defined are consistent with Figure .
